metallocarboxypeptidase D
EC 3.4.17.22
Class: Hydrolases > Acting on peptide bonds (peptidases) > Metallocarboxypeptidases
Also called: carboxypeptidase D (cattle, human, mouse, rat); gp180 (duck)

[Reaction]
  Releases C-terminal Arg and Lys from polypeptides

[Comment]
  Activated by Co2+; inhibited by [(2-guanidinoethyl)sulfanyl]butanedioate. Large molecule (180 kDa) because of presence of three copies of metallopeptidase domain. The product of the silver gene (Drosophila) is similar. A zinc metallopeptidase in peptidase family M14 (carboxypeptidase A family)

[Orthologs]
  carboxypeptidase D (CPD, K07752): human CPD

[History]
  EC 3.4.17.22 created 1997

[References]
  Eng FJ et al. gp180, a protein that binds duck hepatitis B virus particles, has metallocarboxypeptidase D-like enzymatic activity. J Biol Chem 273:8382-8 (1998) PMID:9525948
  Song L and Fricker LD. Purification and characterization of carboxypeptidase D, a novel carboxypeptidase E-like enzyme, from bovine pituitary. J Biol Chem 270:25007-13 (1995) PMID:7559630
  Song L and Fricker LD. Tissue distribution and characterization of soluble and membrane-bound forms of metallocarboxypeptidase D. J Biol Chem 271:28884-9 (1996) PMID:8910535
